KRTAP12-2 (Homo sapiens): relations recorded in Comparative Toxicogenomics Database
Gene-to-gene relations here were derived automatically, often by joining two papers through a shared chemical. They need not mean that one gene acts on the other.

KRTAP12-2 is affected by (+)-catechin [PMID 24763279]; CGP 52608 [PMID 28238834]; Resveratrol [PMID 23557933]; aflatoxin B1 [PMID 27153756]; benzo[a]pyrene [PMID 27901495]; cadmium atom [PMID 35301059].
KRTAP12-2 is in a complex with RORA.